RNU6-611P (Homo sapiens): relations recorded in Comparative Toxicogenomics Database

RNU6-611P is affected by Glyphosate [PMID 28711546]; herbicide [PMID 28711546].